Ortholog: caerulein
KEGG ortholog K29272
Symbol: CAE
